Shcbp1l (MGI:MGI:1919086)
GO-CAM causal activity model. Organism: Mus musculus.

Annotated activities:
- Shcbp1l has protein binding; input Rabl2; occurs in testis [PMID 23055941]